OSGIN1: pathway-derived functional interactions
Reactome functional interaction network. Organism: Homo sapiens.

OSGIN1 is acted on by [expression control] ESR1, FOXA1, RXRA.